Pathway: 2-deoxy-D-ribose 1-phosphate degradation
Organism: Aeromonas hydrophila subsp. hydrophila (strain ATCC 7966 / DSM 30187 / BCRC 13018 / CCUG 14551 / JCM 1027 / KCTC 2358 / NCIMB 9240 / NCTC 8049)

Class: Carbohydrate degradation

Sub-pathway: D-glyceraldehyde 3-phosphate and acetaldehyde from 2-deoxy-alpha-D-ribose 1-phosphate
Step 1 of 2: Phosphopentomutase, gene deoB (AHA_3688), UniProt A0KPE2, EC 5.4.2.7
  2-deoxy-alpha-D-ribose 1-phosphate = 2-deoxy-D-ribose 5-phosphate [RHEA:27658]
  alpha-D-ribose 1-phosphate = D-ribose 5-phosphate [RHEA:18793]
  Cofactors: Mn(2+)
  Location: Cytoplasm
  Function: Isomerase that catalyzes the conversion of deoxy-ribose 1-phosphate (dRib-1-P) and ribose 1-phosphate (Rib-1-P) to deoxy-ribose 5-phosphate (dRib-5-P) and ribose 5-phosphate (Rib-5-P), respectively.
  Evidence for the pathway: by sequence model
Step 2 of 2: Deoxyribose-phosphate aldolase, gene deoC (AHA_3690), UniProt A0KPE4, EC 4.1.2.4
  2-deoxy-D-ribose 5-phosphate = D-glyceraldehyde 3-phosphate + acetaldehyde [RHEA:12821]
  Location: Cytoplasm
  Evidence for the pathway: by sequence model
